Terpenoid biosynthesis in Thermotoga maritima MSB8
Subsystem of OptFlux repository model iTZ479, a genome-scale metabolic model of Thermotoga maritima MSB8. It holds 11 reactions and 9 genes.

1. 1-deoxy-D-xylulose 5-phosphate synthase (DXPS), EC 2.2.1.7
   Glyceraldehyde 3-phosphate + H+ + Pyruvate => CO2 + 1-deoxy-D-xylulose 5-phosphate  (cytoplasm)
   Genes: TM_1770

2. 1-deoxy-D-xylulose-5-phosphate reductoisomerase (DXPRI)
   1-deoxy-D-xylulose 5-phosphate + H+ + Nicotinamide adenine dinucleotide phosphate - reduced <=> 2-C-methyl-D-erythritol 4-phosphate + Nicotinamide adenine dinucleotide phosphate  (cytoplasm)
   Genes: TM_0889

3. 2-C-methyl-D-erythritol 4-phosphate cytidylyltransferase (MEPCT), EC 2.7.7.60
   2-C-methyl-D-erythritol 4-phosphate + CTP + H+ => 4-(cytidine 5'-diphospho)-2-C-methyl-D-erythritol + Diphosphate  (cytoplasm)
   Genes: TM_1393

4. 4-(cytidine 5'-diphospho)-2-C-methyl-D-erythritol kinase (CDPMEK), EC 2.7.1.148
   4-(cytidine 5'-diphospho)-2-C-methyl-D-erythritol + ATP => 2-phospho-4-(cytidine 5'-diphospho)-2-C-methyl-D-erythritol + ADP + H+  (cytoplasm)
   Genes: TM_1383

5. 2-C-methyl-D-erythritol 2,4-cyclodiphosphate synthase (MECDPS), EC 4.6.1.12
   2-phospho-4-(cytidine 5'-diphospho)-2-C-methyl-D-erythritol => 2-C-methyl-D-erythritol 2,4-cyclodiphosphate + CMP  (cytoplasm)
   Genes: TM_0647

6. 2C-methyl-D-erythritol 2,4 cyclodiphosphate dehydratase (MECDPDH2)
   2-C-methyl-D-erythritol 2,4-cyclodiphosphate + Nicotinamide adenine dinucleotide - reduced => 1-hydroxy-2-methyl-2-(E)-butenyl 4-diphosphate + H2O + Nicotinamide adenine dinucleotide  (cytoplasm)
   Genes: TM_0891

7. 1-hydroxy-2-methyl-2-(E)-butenyl 4-diphosphate reductase (ipdp) (IPDPS), EC 1.17.1.2
   H+ + 1-hydroxy-2-methyl-2-(E)-butenyl 4-diphosphate + Nicotinamide adenine dinucleotide - reduced => H2O + Isopentenyl diphosphate + Nicotinamide adenine dinucleotide  (cytoplasm)
   Genes: TM_1444

8. dimethylallyltranstransferase (DMATT), EC 2.5.1.1
   Dimethylallyl diphosphate + Isopentenyl diphosphate => Geranyl diphosphate + Diphosphate  (cytoplasm)
   Genes: TM_0161

9. geranyltranstransferase (GRTT), EC 2.5.1.10
   Geranyl diphosphate + Isopentenyl diphosphate => Farnesyl diphosphate + Diphosphate  (cytoplasm)
   Genes: TM_0161

10. Octaprenyl pyrophosphate synthase (OCTDPS), EC 2.5.1.90
   Farnesyl diphosphate + 5 Isopentenyl diphosphate => all-trans-Octaprenyl diphosphate + 5 Diphosphate  (cytoplasm)
   Genes: TM_1535

11. isopentenyl-diphosphate D-isomerase (IPDDI), EC 5.3.3.2
   Isopentenyl diphosphate <=> Dimethylallyl diphosphate  (cytoplasm)